ATP6V1C2 (Homo sapiens): relations recorded in Recon X
The pairs below are inferred automatically from reactions and complexes. Any citations are for those, not for the pair itself.

ATP6V1C2 catalyses a step that follows the step catalysed by ABTB2 [PMID 1657986, 10224039, 12054464, 12628346]; AQP8 [PMID 10224039, 12628346, 15749715]; CA1 [PMID 120192, 234739, 1554744, 2169869, 3080418, 4994926 and 21 more]; CA12 [PMID 7574487, 10224039, 11101628, 11172051, 11676494, 12628346 and 1 more]; CA13 [PMID 120192, 234739, 1554744, 2169869, 3080418, 4994926 and 21 more]; CA2 [PMID 120192, 234739, 1554744, 2169869, 3080418, 4994926 and 21 more]; CA3 [PMID 120192, 234739, 1554744, 2169869, 3080418, 4994926 and 21 more]; CA4 [PMID 7574487, 10224039, 11101628, 11172051, 11676494, 12628346 and 1 more]; CA7 [PMID 120192, 234739, 1554744, 2169869, 3080418, 4994926 and 21 more]; CA9 [PMID 7574487, 10224039, 11101628, 11172051, 11676494, 12628346 and 1 more]; CAT [PMID 1657986, 10224039, 12054464, 12628346]; ITPA [PMID 10224039, 10727395, 12628346]; NME1 [PMID 10224039, 12628346]; NME1-NME2 [PMID 10224039, 12628346]; NME2 [PMID 10224039, 12628346]; NME3 [PMID 10224039, 12628346]; NME4 [PMID 10224039, 12628346]; NME5 [PMID 10224039, 12628346]; NME6 [PMID 10224039, 12628346]; NME7 [PMID 10224039, 12628346]; NUDT2 [PMID 7767787, 9479504, 10224039, 12628346]; PKLR [PMID 1896471, 2040271, 3126495, 10224039, 11960989, 12628346 and 5 more]; PKM [PMID 1896471, 2040271, 3126495, 10224039, 11960989, 12628346 and 5 more]; SGPL1 [PMID 1459, 8132483, 10224039, 12628346, 14598172, 18406340]; SLC25A19 [PMID 10224039, 11226231, 12628346].
ATP6V1C2 catalyses a step that follows the step catalysed by SLC25A4 [PMID 2648994, 5840415, 5857365, 9587671, 10224039, 11809823 and 4 more]; SLC5A1 [PMID 2490366, 8063771, 10224039, 11024018, 11034615, 12628346 and 1 more]; TMEM54 [PMID 10224039, 12628346].
ATP6V1C2 catalyses a step that precedes the step catalysed by AK1 [PMID 40615, 10224039, 11912132, 12628346, 17662945]; AK5 [PMID 9434148, 10224039, 12628346]; AK7 [PMID 10224039, 12628346]; GUK1 [PMID 177353, 211390, 6248551, 8663313, 10224039, 12628346 and 1 more]; MTAP [PMID 2543672, 3091600, 6785752, 10224039, 12628346, 16000004 and 2 more]; NME1 [PMID 10224039, 12628346]; NME1-NME2 [PMID 10224039, 12628346]; NME2 [PMID 10224039, 12628346]; NME3 [PMID 10224039, 12628346]; NME4 [PMID 10224039, 12628346]; NME5 [PMID 10224039, 12628346]; NME6 [PMID 10224039, 12628346]; NME7 [PMID 10224039, 12628346]; PKLR [PMID 1896471, 2040271, 3126495, 10224039, 11960989, 12628346 and 5 more]; PKM [PMID 1896471, 2040271, 3126495, 10224039, 11960989, 12628346 and 5 more]; PYGB [PMID 2667896, 3346228, 10224039, 10949035, 12628346, 17662945]; PYGL [PMID 2667896, 3346228, 10224039, 10949035, 12628346, 17662945]; PYGM [PMID 2667896, 3346228, 10224039, 10949035, 12628346, 17662945]; RRM1 [PMID 10224039, 12628346, 14729598]; RRM2 [PMID 10224039, 12628346, 14729598]; SGPL1 [PMID 1459, 8132483, 10224039, 12628346, 14598172, 18406340]; SLC25A4 [PMID 2648994, 5840415, 5857365, 9587671, 10224039, 11809823 and 4 more]; TMEM54 [PMID 10224039, 12628346].
ATP6V1C2 controls consumption of ATP(4-) [PMID 10224039, 12628346, 17662945]; water [PMID 10224039, 12628346, 17662945].
ATP6V1C2 controls production of ADP [PMID 10224039, 12628346]; hydrogenphosphate [PMID 10224039, 12628346, 17662945]; proton [PMID 10224039, 12628346].
ATP6V1C2 is in a complex with ATP6V0B; ATP6V0C; ATP6V0D1; ATP6V0E1; ATP6V1A; ATP6V1B1; ATP6V1B2; ATP6V1D; ATP6V1E1; ATP6V1E2; ATP6V1F; ATP6V1G1; ATP6V1G2; ATP6V1G3; ATP6V1H; TCIRG1.